defoslimod
Type: synthetic organic

Targets:
1. TLR2 [Tlr2] (agonist; mouse; PMID 17383632)
2. TLR4 [Tlr4] (agonist; mouse; PMID 17383632)